Type: synthetic organic

Targets:
1. DP1 receptor (antagonist; pKi 10.1; unknown; PMID 17300164, 17882161)
2. TP receptor [TBXA2R] (antagonist; pKi 6.1; human; PMID 17882161)

Ligand: laropiprant